tetracosanoate(in) + ATP + H2O = tetracosanoate(out) + ADP + phosphate + H(+)
Rhea reaction RHEA:67088

Left side:
- tetracosanoate (inside): CHEBI:31014; formula C24H47O2, charge -1; SMILES CCCCCCCCCCCCCCCCCCCCCCCC(=O)[O-]
- ATP [ATP(4−)]: CHEBI:30616; formula C10H12N5O13P3, charge -4; SMILES Nc1ncnc2c1ncn2[C@@H]1O[C@H](COP(=O)([O-])OP(=O)([O-])OP(=O)([O-])[O-])[C@@H](O)[C@H]1O
- H2O [water]: CHEBI:15377; formula H2O, charge 0; SMILES O
Right side:
- tetracosanoate (outside): CHEBI:31014; formula C24H47O2, charge -1; SMILES CCCCCCCCCCCCCCCCCCCCCCCC(=O)[O-]
- ADP [ADP(3−)]: CHEBI:456216; formula C10H12N5O10P2, charge -3; SMILES Nc1ncnc2c1ncn2[C@@H]1O[C@H](COP(=O)([O-])OP(=O)([O-])[O-])[C@@H](O)[C@H]1O
- phosphate [hydrogenphosphate]: CHEBI:43474; formula HO4P, charge -2; SMILES O=P([O-])([O-])O
- H(+) [hydron]: CHEBI:15378; formula H, charge 1; SMILES [H+]
Reaction SMILES (left to right): CCCCCCCCCCCCCCCCCCCCCCCC(=O)[O-].NC1=NC=NC2=C1N=CN2[C@@H]1O[C@H](COP(=O)([O-])OP(=O)([O-])OP(=O)([O-])[O-])[C@@H](O)[C@H]1O.[H]O[H]>>CCCCCCCCCCCCCCCCCCCCCCCC(=O)[O-].NC1=NC=NC2=C1N=CN2[C@@H]1O[C@H](COP(=O)([O-])OP(=O)([O-])[O-])[C@@H](O)[C@H]1O.O=P([O-])([O-])O.[H+]
Status: approved, transport across a membrane, chemically balanced.
Specific form of: a very long-chain fatty acid(in) + ATP + H2O = a very long-chain fatty acid(out) + ADP + phosphate + H(+) (RHEA:67080)

Enzymes curated in Swiss-Prot (6 proteins, 3 organisms):
- Homo sapiens (Human): ABCD3, ATP-binding cassette sub-family D member 3 (P28288; physiological direction left-to-right; curator inference; PMID:39223112); ABCD1, ATP-binding cassette sub-family D member 1 (P33897; physiological direction left-to-right; curator inference; PMID:21145416, PMID:33500543)
- Mus musculus (Mouse): Abcd1, ATP-binding cassette sub-family D member 1 (P48410; by similarity); Abcd3, ATP-binding cassette sub-family D member 3 (P55096; physiological direction left-to-right; by similarity)
- Rattus norvegicus (Rat): Abcd1, ATP-binding cassette sub-family D member 1 (D3ZHR2; by similarity); Abcd3, ATP-binding cassette sub-family D member 3 (P16970; physiological direction left-to-right; by similarity)

Literature: PMID:21145416, PMID:33500543, PMID:23671276
